Class: voltage-gated ion channel

Ligands:
Endogenous: cyclic AMP (activator, agonist; pEC50 4.2-4.3; rat; PMID 10377344, 7522482, 7522325, 22786723)
Endogenous: cyclic GMP (activator, agonist; pEC50 5.6-5.8; rat; PMID 7522482, 7522325, 22786723)
L-(cis)-diltiazem (channel blocker, antagonist; pKi 2.1; rat; PMID 1697649)
dequalinium (channel blocker, antagonist; pIC50 5.6; human; PMID 14981138)
pseudechetoxin (channel blocker, antagonist; pKi 8.3; rat; PMID 9892706, 14638933)
PIP3 (gating inhibitor, antagonist; rat; PMID 17032767)
all-trans-retinal (gating inhibitor, antagonist; pIC50 4.6; rat; PMID 12034887)
calmodulin [CALM1|CALM2|CALM3] (gating inhibitor, antagonist; pIC50 7.7-8.5; rat; PMID 7511217, 7526466)

Rank order of potency: cyclic GMP > cyclic AMP (EC50 ~ 1 μM) (Rat)

Target: CNGA2
Family: Cyclic nucleotide-regulated channels (CNG)
Genes: human CNGA2; mouse Cnga2; rat Cnga2